SCP2, sterol carrier protein 2 (Homo sapiens)
=============================================

Lipid-related gene in the LIPID MAPS Proteome Database (LMP001075). Gene ID 6342. UniProt Q59HG9, P22307.

Synonyms: NLTP; NSL-TP; SCP-2; SCP-CHI; SCP-X; SCPX
Map Location: 1p32
EC Number: 2.3.1.176
Summary: This gene encodes two proteins: sterol carrier protein X (SCPx) and sterol carrier protein 2 (SCP2), as a result of transcription initiation from 2 independently regulated promoters. The transcript initiated from the proximal promoter encodes the longer SCPx protein, and the transcript initiated from the distal promoter encodes the shorter SCP2 protein, with the 2 proteins sharing a common C-terminus. Evidence suggests that the SCPx protein is a peroxisome-associated thiolase that is involved in the oxidation of branched chain fatty acids, while the SCP2 protein is thought to be an intracellular lipid transfer protein. This gene is highly expressed in organs involved in lipid metabolism, and may play a role in Zellweger syndrome, in which cells are deficient in peroxisomes and have impaired bile acid synthesis. Alternative splicing of this gene produces multiple transcript variants, some encoding different isoforms.[provided by RefSeq, Aug 2010]
Catalytic Activity: 3-alpha,7-alpha,12-alpha-trihydroxy-5-beta- cholanoyl-CoA + propanoyl-CoA = CoA + 3-alpha,7-alpha,12-alpha- trihydroxy-24-oxo-5-beta-cholestanoyl-CoA.
Disease: Leukoencephalopathy, with dystonia and motor neuropathy (LDMN) [MIM
Function: Mediates in vitro the transfer of all common phospholipids, cholesterol and gangliosides between membranes. May play a role in regulating steroidogenesis.
Induction: Up-regulated by 4-hydroxy-tamoxifen.
Similarity: Contains 1 SCP2 domain.
Similarity: In the N-terminal section; belongs to the thiolase family.
Subcellular Location: Cytoplasm . Mitochondrion . Note=Cytoplasmic in the liver and also associated with mitochondria especially in steroidogenic tissues.
Subcellular Location: Isoform SCP2: Mitochondrion .
Subcellular Location: Isoform SCPx: Peroxisome. Note=Interaction with PEX5 is essential for peroxisomal import.
Subunit: Interacts with PEX5.
Tissue Specificity: Liver, fibroblasts, and placenta.
KEGG pathways: Peroxisome; PPAR signaling pathway; Primary bile acid biosynthesis
GO function: cholesterol binding (IDA); fatty-acyl-CoA binding (IDA); long-chain fatty acyl-CoA binding (IDA); oleic acid binding (IDA); phosphatidylinositol transporter activity (IDA); propanoyl-CoA C-acyltransferase activity (IEA); receptor binding (IPI)
GO process: alpha-linolenic acid metabolic process (TAS); bile acid biosynthetic process (TAS); bile acid metabolic process (TAS); cellular lipid metabolic process (TAS); fatty acid beta-oxidation using acyl-CoA oxidase (TAS); inositol trisphosphate biosynthetic process (IDA); lipid hydroperoxide transport (IDA); lipid transport (IEA); peroxisome organization (IEA); phospholipid transport (IDA); positive regulation of intracellular cholesterol transport (IDA); positive regulation of steroid metabolic process (IDA); progesterone biosynthetic process (IDA); protein localization to plasma membrane (IDA); small molecule metabolic process (TAS); steroid biosynthetic process (IDA); unsaturated fatty acid metabolic process (TAS)
GO component: cytoplasm (IDA); extracellular vesicular exosome (IDA); intracellular membrane-bounded organelle (IDA); membrane (IDA); mitochondrion (IEA); nucleus (IDA); peroxisomal matrix (TAS); peroxisome (IDA); protein complex (IDA)
Domains: SCP2 sterol-binding domain; Thiolase, C-terminal; Thiolase, N-terminal; Thiolase, acyl-enzyme intermediate active site; Thiolase, conserved site; Thiolase-like; Thiolase-like, subgroup